Relations of Homo sapiens KDM1B in Comparative Toxicogenomics Database, through Pathway Commons

KDM1B is affected by Aflatoxin B2 alpha [PMID 30157460]; FR900359 [PMID 37730182]; Resveratrol [PMID 23557933]; aristolochic acid A [PMID 33212167]; calcitriol [PMID 16002434]; coumestrol [PMID 19167446]; cyclosporin A [PMID 20106945, 25562108]; disodium selenite [PMID 18175754]; doxorubicin [PMID 29803840]; endosulfan [PMID 26615145]; methylparaben [PMID 31745603]; nickel atom [PMID 23195993]; paracetamol [PMID 21420995, 33387578]; quercetin [PMID 21632981]; silicon dioxide [PMID 25895662]; sunitinib [PMID 31533062]; trichostatin A [PMID 28542535]; urethane [PMID 28818685]; valproic acid [PMID 19101580, 23179753, 25979313, 29154799].